The waves of MALT1 activation
Ways and waves of MALT1 paracaspase activation. Laura Israël, et al. Cell Mol Immunol. 2018 Jan;15(1):8-11. PMC5827181, F1

The waves of MALT1 activation. MALT1 is recruited into CARD/BCL10/MALT1 (CBM) complexes after stimulation of antigen receptors or under chronic stimulatory conditions resulting from mutations in signaling components of the pathway, for example, gain-of-function (GoF) mutations in CARD11. CBM assembly triggers MALT1 paracaspase activity. MALT1 cleaves several substrates including BCL10. MALT1 can also auto-cleave, particularly at R149, which is promoted by TRAF6. This process represents a feed-forward mechanism that releases a highly functional MALT1 species. MALT1 auto proteolysis, and cleavage of BCL10 by MALT1 may contribute to downregulation of the pathway.

Text mining of the figure suggests these Homo sapiens genes: CARD11, MALT1, TRAF6, BCL10
